Organism: Homo sapiens

Regulation collected from pathway and interaction resources:
1. Signalling regulators without a cited paper, each acts on [this gene product]: CDK2 [PhosphoSite, iPTMnet]
2. AR (Androgen receptor) regulates transcription of [this gene product] [HTRIdb; PMID 20610535]
3. FOXP3 (Forkhead box protein P3) regulates transcription of [this gene product] [HTRIdb; PMID 20554955]
4. Phosphorylation at Thr722 by CDK2 [PhosphoSite]
5. Binding partners, no direction known: ATXN1 [HPRD, SPIKE; PMID 16713569, 17145710]

Intercellular roles and location: intracellular

Target: ZNF609
Identifier: O15014
Protein name: Zinc finger protein 609